A compound

Properties:
  Formula: C20H30O2
  Exact mass: 302.2246
  Mol weight: 302.45

Reactions:
  Stemod-13(17)-ene + 3 Oxygen + 3 [Reduced NADPH---hemoprotein reductase] <=> this compound + 3 [Oxidized NADPH---hemoprotein reductase] + 4 H2O (R09921, EC 1.14.14.111, 1.14.13.144)

Pathways:
  Diterpenoid biosynthesis (map00904)
  Biosynthesis of secondary metabolites (map01110)

Name of this compound: syn-Stemoden-19-oate
KEGG compound C20208

Cross-references:
  PubChem: 163311951
